Enzyme: ecdysone 20-monooxygenase
EC 1.14.99.22
Class: Oxidoreductases > Acting on paired donors, with incorporation or reduction of molecular oxygen > Miscellaneous
Systematic name: Ecdysone,hydrogen-donor:oxygen oxidoreductase (20-hydroxylating)
Also called: alpha-ecdysone C-20 hydroxylase; ecdysone 20-hydroxylase

## Reaction
  ecdysone + reduced acceptor + O2 = 20-hydroxyecdysone + acceptor + H2O

## Reactions in KEGG
  Ecdysone + Reduced acceptor + Oxygen <=> 20-Hydroxyecdysone + Acceptor + H2O (R02374)

## Substrates
  ecdysone; reduced acceptor; O2

## Products
  20-hydroxyecdysone; acceptor; H2O

## Pathways
  Insect hormone biosynthesis (map00981)
  Metabolic pathways (map01100)

## Comment
  An enzyme from insect fat body or malpighian tubules involving a heme-thiolate protein (P-450). NADPH can act as ultimate hydrogen donor.

## Orthologs
  ecdysone 20-monooxygenase (SHD, CYP314A1, K10723)

## History
  EC 1.14.99.22 created 1978

## References
  Johnson P and Rees HH. The mechanism of C-20 hydroxylation of alpha-ecdysone in the desert locust, Schistocerca gregaria. Biochem J 168:513-20 (1977) PMID:606249
  Nigg HN et al. Ecdysome 20-hydroxylase from the midgut of the tobacco hornworm (Manduca sexta L.). Experientia 32:438-9 (1976) PMID:5286
  Smith SL et al. Ecdysone 20-monooxygenase: characterization of an insect cytochrome p-450 dependent steroid hydroxylase. Mol Cell Endocrinol 15:111-33 (1979) PMID:488526
